8-hydroxyeicosatetraenoic acid
organism not stated, Comparative Toxicogenomics Database, MeSH C047628

8-hydroxyeicosatetraenoic acid results in increased activity of protein:
- PPARA (PMID 16313356)
